The possible dominant BR biosynthetic pathway in plants (; ; ), showing Arabidopsis (•), tomato (▴), and pea (▪) mutants
Characterization of Two Brassinosteroid C-6 Oxidase Genes in Pea. Corinne E. Jager, et al. Plant Physiol. 2007 Apr;143(4):1894-1904. PMC1851809, F1

Possible Homo sapiens genes, matched automatically to the figure's text: EVC, IK
